Text mining of the figure suggests these Homo sapiens genes: PTN, CTNNB1, DDX3X, CSNK1E, LEF1, ALK
Text mining of the figure suggests these Mus musculus genes: Ptn, Ctnnb1, Ddx3x, Csnk1e, Lef1, ba, Alk

Caption: Activated-ALK signaling induces DDX3X, CTNNB1, and CSNK1E expressions, with DDX3X expression requiring the existence of N-Myc. As N-Myc binds to the promoter regions of DDX3X and CTNNB1, acting as a possible enhancer. Phosphorylation of DVL2 may be promoted by the binding of DDX3X to CSNK1E for positive regulation of Wnt/β-catenin signaling. When phospho-DVL2 activates β-catenin, active β-catenin translocates to the nucleus and may bind to LEF1, inducing LEF1 target genes. ALK ligands such as heparin, FAM150B, and PTN activate ALK signaling in wild type ALK expressing prostate cancer cells as shown in ALK F1174C mutant.
Paper: Activated ALK Cooperates with N-Myc via Wnt/β-catenin Signaling to Induce Neuroendocrine Prostate Cancer. Kenji Unno, et al. Cancer Res. ;81(8):2157-2170. PMC8137566, F7
Pathway figure: Activation of Wnt/Beta-catenin signaling pathway induced by cooperative activity of ALK and N-Myc
